Reactions of EC class 1.14.17 outside named pathways (BKMS-react)

- peptidylglycine monooxygenase (EC 1.14.17.3): peptidylglycine + 2 ascorbate + O2 = peptidyl(2-hydroxyglycine) + 2 semidehydroascorbate + H2O
   note: natural substrates
   ids: KEGG R03912; BRENDA BR40400,BS417464
- dopamine beta-monooxygenase (EC 1.14.17.1): 3,4-dihydroxyphenethylamine + ascorbate + O2 = noradrenaline + dehydroascorbate + H2O
   note: natural substrates
   ids: SABIO-RK 2455; BRENDA BS288089
- peptidylglycine monooxygenase (EC 1.14.17.3): [protein] C-terminal glycine + dioxygen + L-ascorbate + H+ = [protein] C-terminal (2S)-2-hydroxyglycine + monodehydroascorbate radical + H2O
   note: natural substrates, protein
   ids: MetaCyc PEPTIDYLGLYCINE-MONOOXYGENASE-RXN
- dopamine beta-monooxygenase (EC 1.14.17.1): 4-hydroxyamphetamine + dioxygen + L-ascorbate + H+ = 4-hydroxynorephedrine + monodehydroascorbate radical + H2O
   note: natural substrates
   ids: MetaCyc RXN-19389
- dopamine beta-monooxygenase (EC 1.14.17.1): (S)-amphetamine + dioxygen + L-ascorbate + H+ = (1R,2S)-norephedrine + monodehydroascorbate radical + H2O
   note: natural substrates
   ids: MetaCyc RXN-19390
- N-methylcoclaurine 3'-monooxygenase (ascorbate) (EC 1.14.17.B1): (S)-N-methylcoclaurine + ascorbate + O2 = (S)-3'-hydroxy-N-methylcoclaurine + dehydroascorbate + H2O
   note: natural substrates
   ids: BRENDA BR49859
- peptidylglycine monooxygenase (EC 1.14.17.3): peptidylglycine + ascorbate + O2 = peptidyl(2-hydroxyglycine) + dehydroascorbate + H2O
   note: natural substrates, generic
   ids: BRENDA BS288071
- peptidylglycine monooxygenase (EC 1.14.17.3): proopiomelanocortin peptide + ascorbate + O2 = proopiomelanocortin peptidyl(2-hydroxyglycine) + dehydroascorbate + H2O
   note: natural substrates, generic
   ids: BRENDA BS442516
- peptidylglycine monooxygenase (EC 1.14.17.3): peptidylglycine + ascorbate + O2 = peptidyl(2-hydroxylglycine) + dehydroascorbate + H2O
   note: natural substrates, generic
   ids: BRENDA BS375236
- peptidylglycine monooxygenase (EC 1.14.17.3): peptidylglycine + ascorbate + O2 = peptidyl alpha-hydroxyglycine + semidehydroascorbate + H2O
   note: natural substrates, generic
   ids: BRENDA BS427501
- peptidylglycine monooxygenase (EC 1.14.17.3): R-CO-NH-CH2-COOH + ascorbate + O2 = R-CO-NH2 + CHO-COOH + dehydroascorbate + H2O
   note: natural substrates, generic
   ids: BRENDA BS375267
- peptidylglycine monooxygenase (EC 1.14.17.3): glutathione + ascorbate + O2 = gamma-Glu-Cys-NH2 + glyoxylate + dehydroascorbate + H2O
   note: natural substrates
   ids: BRENDA BS375141